A lipid-related gene of Homo sapiens (LIPID MAPS Proteome Database).

EC Number: 2.7.1.82
Summary: The protein encoded by this gene is a member of choline/ethanolamine kinase family which catalyzes the first step of phosphatidylethanolamine (PtdEtn) biosynthesis via the cytidine diphosphate (CDP) ethanolamine pathway. Alternative splicing results in multiple transcript variants. [provided by RefSeq, Jul 2014]
Catalytic Activity: ATP + ethanolamine = ADP + O- phosphoethanolamine.
Function: Highly specific for ethanolamine phosphorylation. Does not have choline kinase activity (By similarity).
Pathway: Phospholipid metabolism; phosphatidylethanolamine biosynthesis; phosphatidylethanolamine from ethanolamine: step 1/3.
Similarity: Belongs to the choline/ethanolamine kinase family.
Tissue Specificity: Expressed in kidney, liver, ovary, testis and prostate.
KEGG pathways: Glycerophospholipid metabolism
Reactome pathways: Glycerophospholipid biosynthesis; Synthesis of PE
GO function: ATP binding (IEA); ethanolamine kinase activity (IEA)
GO process: glycerophospholipid biosynthetic process (TAS); in utero embryonic development (IEA); multicellular organism growth (IEA); phosphatidylethanolamine biosynthetic process (TAS); phospholipid metabolic process (TAS); placenta development (IEA); post-embryonic development (IEA); small molecule metabolic process (TAS)
GO component: cytosol (TAS)
Domains: Protein kinase-like domain

Name of this entry: ETNK2, ethanolamine kinase 2 (Homo sapiens).